# hsa-miR-2110
Organism: Homo sapiens
Identifier: MIMAT0010133

Regulation collected from pathway and interaction resources:
1. MYCN (N-myc proto-oncogene protein) induces transcription of hsa-miR-2110 [TransmiR; PMID 27167114]